Organism: Homo sapiens

Regulation collected from pathway and interaction resources:
- CTNNB1 (Catenin beta-1) activates [this gene product] [ACSN, SPIKE, Wang; PMID 11955436, 11967263, 12051714, 12490555, 14623871, 16510505, 16831886, 16940750, 17093497, 17550342, 18832382, 19751508, 20731704, 21199805, 21317430, 22270359, 22406545, 7542250, 8666229]
- LEF1 (Lymphoid enhancer-binding factor 1) activates [this gene product] [ACSN, Wang; PMID 11955436, 11967263, 12051714, 12490555, 14623871, 16510505, 16831886, 16940750, 17093497, 17550342, 18832382, 19751508, 20731704, 21199805, 21317430, 22270359, 22406545, 7542250, 8666229]
- KIT (Mast/stem cell growth factor receptor Kit) activates [this gene product] [ACSN, Wang; PMID 12490555, 14623871, 15337769, 16510505, 16831886, 17093497, 17550342, 18832382, 20731704, 21199805, 21317430, 22406545]
- KITLG (Kit ligand) activates [this gene product] [ACSN, Wang; PMID 12490555, 14623871, 15337769, 16510505, 16831886, 17093497, 17550342, 18832382, 20731704, 21199805, 21317430, 22406545]
- GSK3B (Glycogen synthase kinase-3 beta) inhibits [this gene product] [HINT, PhosphoSite, SIGNOR, iPTMnet; PMID 23011797, 23851495, 22727060]
- PAK4 (Serine/threonine-protein kinase PAK 4) activates [this gene product] [PhosphoSite, RLIMS-P, SIGNOR; PMID 28288135, 29849120]
- CCNE2+CDK2 complex inhibits [this gene product] [SIGNOR; PMID 24662826]
- FBXO45 (F-box/SPRY domain-containing protein 1) inhibits [this gene product] [SIGNOR; PMID 25460509]
- MAPK1 (Mitogen-activated protein kinase 1) acts on [this gene product] [PhosphoSite, iPTMnet; PMID 25855378]
- MYCBP2+SKP1 complex inhibits [this gene product] [SIGNOR; PMID 25460509]
- Signalling regulators without a cited paper, each acts on [this gene product]: CDK2, PAK1 [PhosphoSite]
- Signalling regulators without a cited paper, each inhibits [this gene product]: HDAC1, MBD3, MMP9, MTA3 [Wang]
- Signalling regulators without a cited paper, each activates [this gene product]: TGFB1, TP53 [Wang]
- AR (Androgen receptor) induces transcription of [this gene product] [DoRothEA-A, DoRothEA-reviews, HTRIdb, TFactS, DoRothEA confidence A; PMID 16541421, 20610535]
- ATF3 (Cyclic AMP-dependent transcription factor ATF-3) induces transcription of [this gene product] [ExTRI, NTNU.Curated; PMID 17952119, 21304988]
- CUX1 (Homeobox protein cut-like 1) induces transcription of [this gene product] [ExTRI, NTNU.Curated, Pavlidis2021; PMID 19635798, 20224295]
- CUX1 (Protein CASP) induces transcription of [this gene product] [ExTRI, NTNU.Curated, Pavlidis2021; PMID 19635798, 20224295]
- ESR1 (Estrogen receptor) represses transcription of [this gene product] [ExTRI, NTNU.Curated, PAZAR, SIGNOR, DoRothEA confidence D; PMID 18588516, 20101232]
- KLF4 (Krueppel-like factor 4) represses transcription of [this gene product] [ExTRI, NTNU.Curated; PMID 22203039, 22937066]
- LEF1 (Lymphoid enhancer-binding factor 1) induces transcription of [this gene product] [ExTRI, GEREDB, KEGG, NTNU.Curated, TRRUST, DoRothEA confidence A; PMID 16179074, 20128911]
- MITF (Microphthalmia-associated transcription factor) induces transcription of [this gene product] [ExTRI, NTNU.Curated, PAZAR, TFactS, DoRothEA confidence A; PMID 12444107, 1999537]
- NCOR1 (Nuclear receptor corepressor 1) represses transcription of [this gene product] [ExTRI, NTNU.Curated, SIGNOR, TRRUST; PMID 18588516, 20101232]
- TCF7L2 (Transcription factor 7-like 2) induces transcription of [this gene product] [KEGG, NTNU.Curated, TRRUST, DoRothEA confidence A; PMID 19443654, 20128911]
- WT1 (Wilms tumor protein) represses transcription of [this gene product] [ExTRI, NTNU.Curated, TRRUST, DoRothEA confidence D; PMID 17430890, 23469079]
- BCL11B (B-cell lymphoma/leukemia 11B) represses transcription of [this gene product] [Pavlidis2021; PMID 23015591]
- BHLHE41 (Class E basic helix-loop-helix protein 41) induces transcription of [this gene product] [ExTRI, NTNU.Curated; PMID 22735690]
- CREB1 (Cyclic AMP-responsive element-binding protein 1) represses transcription of [this gene product] [SIGNOR, TRRUST, DoRothEA confidence D; PMID 15955695]
- CTNNB1 (Catenin beta-1) induces transcription of [this gene product] [NTNU.Curated; PMID 20128911]
- ERG (Transcriptional regulator ERG) induces transcription of [this gene product] [NTNU.Curated; PMID 22932696]
- ESRRA (Steroid hormone receptor ERR1) represses transcription of [this gene product] [SIGNOR, TRRUST, DoRothEA confidence D; PMID 15955695]
- EZH2 (Histone-lysine N-methyltransferase EZH2) represses transcription of [this gene product] [SIGNOR, TRRUST; PMID 23836662]
- FOXA1 (Hepatocyte nuclear factor 3-alpha) represses transcription of [this gene product] [ExTRI, NTNU.Curated, PAZAR, DoRothEA confidence D; PMID 22203039]
- FOXA2 (Hepatocyte nuclear factor 3-beta) represses transcription of [this gene product] [ExTRI, NTNU.Curated; PMID 20820189]
- FOXM1 (Forkhead box protein M1) induces transcription of [this gene product] [NTNU.Curated; PMID 23856032]
- HDAC1 (Histone deacetylase 1) represses transcription of [this gene product] [SIGNOR, TRRUST; PMID 18588516]
- HDAC2 (Histone deacetylase 2) represses transcription of [this gene product] [TRRUST; PMID 23836662]
- MTA1 (Metastasis-associated protein MTA1) induces transcription of [this gene product] [GEREDB, SIGNOR, TRRUST; PMID 18719363]
- MYB (Transcriptional activator Myb) induces transcription of [this gene product] [NTNU.Curated; PMID 22101269]
- NOTCH1 (Neurogenic locus notch homolog protein 1) induces transcription of [this gene product] [GOA; PMID 20951801]
- PER2 (Period circadian protein homolog 2) represses transcription of [this gene product] [SIGNOR, TRRUST; PMID 23836662]
- POU2F1 (POU domain, class 2, transcription factor 1) activates (majority of sources) or inhibits [this gene product] [SIGNOR, TRRUST, DoRothEA confidence D; PMID 23836662]
- RUNX2 (Runt-related transcription factor 2) induces transcription of [this gene product] [SIGNOR, TRRUST, DoRothEA confidence D; PMID 22641097]
- SATB2 (DNA-binding protein SATB2) induces transcription of [this gene product] [Pavlidis2021; PMID 28167342]
- SIM2 (Single-minded homolog 2) represses transcription of [this gene product] [ExTRI, NTNU.Curated; PMID 18160708]
- [this gene product] ([this gene product]) induces transcription of [this gene product] [ExTRI, NTNU.Curated; PMID 16510505]
- SOX9 (Transcription factor SOX-9) induces transcription of [this gene product] [ExTRI, GEREDB, NTNU.Curated, Pavlidis2021; PMID 16510505]
- SP1 (Transcription factor Sp1) induces transcription of [this gene product] [ExTRI, NTNU.Curated; PMID 17525203]
- SUZ12 (Polycomb protein SUZ12) represses transcription of [this gene product] [TRRUST; PMID 23836662]
- TBX18 (T-box transcription factor TBX18) induces transcription of [this gene product] [ExTRI, NTNU.Curated; PMID 23469079]
- TCF7 (Transcription factor 7) induces transcription of [this gene product] [KEGG, TRRUST, DoRothEA confidence A; PMID 20128911]
- TWIST1 (Twist-related protein 1) induces transcription of [this gene product] [SIGNOR; PMID 20646316]
- YY1 (Transcriptional repressor protein YY1) induces transcription of [this gene product] [ExTRI, NTNU.Curated; PMID 15326190]
- ZMYND8 (MYND-type zinc finger-containing chromatin reader ZMYND8) represses transcription of [this gene product] [SIGNOR; PMID 27477906]
- hsa-miR-203a-3p targets the mRNA of [this gene product] [miRTarBase; PMID 23354685, 25871397, 26194864, 28269747]
- hsa-miR-124-3p targets the mRNA of [this gene product] [miRTarBase; PMID 22253443, 22262409, 23250910]
- hsa-miR-1-3p targets the mRNA of [this gene product] [miRTarBase; PMID 23142026, 24760686]
- hsa-miR-204-5p targets the mRNA of [this gene product] [miRTarBase; PMID 20056717, 31938073]
- hsa-miR-506 targets the mRNA of [this gene product] [miRTarBase; PMID 23717581, 25707493]
- hsa-miR-630 targets the mRNA of [this gene product] [miRTarBase; PMID 23434592, 23435373]
- hsa-miR-128a targets the mRNA of [this gene product] [miRTarBase; PMID 23019226]
- hsa-miR-138-5p targets the mRNA of [this gene product] [miRTarBase; PMID 21770894]
- hsa-miR-150 targets the mRNA of [this gene product] [miRTarBase; PMID 31570789]
- hsa-miR-182-5p targets the mRNA of [this gene product] [miRTarBase; PMID 23354685]
- hsa-miR-183 targets the mRNA of [this gene product] [miRTarBase; PMID 24277930]
- hsa-miR-200b-3p targets the mRNA of [this gene product] [miRTarBase; PMID 31749661]
- hsa-miR-203b-5p targets the mRNA of [this gene product] [miRTarBase; PMID 37601756]
- hsa-miR-221 targets the mRNA of [this gene product] [ncRDeathDB; PMID 23637992]
- hsa-miR-221* targets the mRNA of [this gene product] [ncRDeathDB; PMID 23637992]
- hsa-miR-30c targets the mRNA of [this gene product] [miRTarBase; PMID 24112779]
- hsa-miR-30c-1* targets the mRNA of [this gene product] [miRTarBase; PMID 31749661]
- hsa-miR-363-3p targets the mRNA of [this gene product] [miRTarBase; PMID 31749661]
- hsa-miR-429 targets the mRNA of [this gene product] [miRTarBase; PMID 34966442]
- hsa-miR-489-3p targets the mRNA of [this gene product] [miRTarBase; PMID 26918943]
- hsa-miR-545-3p targets the mRNA of [this gene product] [miRTarBase; PMID 23434592]
- hsa-miR-96 targets the mRNA of [this gene product] [miRTarBase; PMID 24277930]
- Phosphorylation at Ser54 by CDK2 [PhosphoSite, SIGNOR; PMID 24662826]; CCNE2 [PhosphoSite, SIGNOR; PMID 24662826]
- Phosphorylation at Ser87 by MAPK1 [PhosphoSite]
- Phosphorylation at Ser92 by GSK3B [PhosphoSite]
- Phosphorylation at Ser96 by GSK3B [PhosphoSite]
- Phosphorylation at Ser100 by GSK3B [PhosphoSite]
- Phosphorylation at Ser104 by CDK2 [PhosphoSite, SIGNOR; PMID 24662826]; CCNE2 [PhosphoSite, SIGNOR; PMID 24662826]; GSK3B [PhosphoSite]; MAPK1 [PhosphoSite]
- Phosphorylation at Ser158 by PAK4 [PhosphoSite, RLIMS-P, SIGNOR; PMID 29849120]
- Phosphorylation at Ser251 by PAK1 [PhosphoSite]
- Phosphorylation at Ser254 by PAK4 [PhosphoSite, SIGNOR; PMID 29849120]

Intercellular roles and location: intracellular

Target: SNAI2
Identifier: O43623
Protein name: Zinc finger protein SNAI2